Organism: Yersinia pestis bv. Antiqua (strain Nepal516)

Sub-pathway: GMP from XMP (L-Gln route)
Step 1 of 1: GMP synthase [glutamine-hydrolyzing], gene guaA (YPN_1268), UniProt Q1CK82, EC 6.3.5.2
  XMP + L-glutamine + ATP + H2O = GMP + L-glutamate + AMP + diphosphate + 2 H(+) [RHEA:11680]
  Evidence for the pathway: by sequence model

Pathway: GMP biosynthesis (purine metabolism) in Yersinia pestis bv. Antiqua (strain Nepal516).
